# Transferred to 1.12.7.2
EC 1.18.99.1
Class: Oxidoreductases > Acting on iron-sulfur proteins as donors > With H+ as acceptor (deleted sub-subclass)

Comment
* Transferred entry: hydrogenase. Now EC 1.12.7.2, ferredoxin hydrogenase

History
* EC 1.18.99.1 created 1961 as EC 1.98.1.1, transferred 1965 to EC 1.12.1.1, transferred 1972 to EC 1.12.7.1, transferred 1978 to EC 1.18.3.1, transferred 1984 to EC 1.18.99.1, deleted 2002
